Organism: Sus scrofa
Source: miRTarBase
Content: experimentally tested microRNA to target interactions; genes are those of the organism named

Repressed targets with strong evidence (1):
- CEBPB (CCAAT enhancer binding protein beta): Luciferase reporter assay, qRT-PCR, Western blot; PMID 22958366

microRNA: ssc-miR-374b-5p
